SMAD3/4-E2F4/5-p107-DP1 complex
Homo sapiens, CORUM

E2F4/5 and p107 act as signal cotransducers that enable a SMAD complex to recognize and repress c-Myc transcription.

Functions: DNA binding; nucleus; transforming growth factor beta receptor signaling pathway; negative regulation of DNA-templated transcription
Purification: anti tag coimmunoprecipitation; chromatin immunoprecipitation assay
Reference: PMID 12150994

Subunits (6):
- E2F4 (E2F transcription factor 4): Transcription factor E2F4
- E2F5 (E2F transcription factor 5): Transcription factor E2F5
- RBL1 (RB transcriptional corepressor like 1): Retinoblastoma-like protein 1
- SMAD3 (SMAD family member 3): Mothers against decapentaplegic homolog 3
- SMAD4 (SMAD family member 4): Mothers against decapentaplegic homolog 4
- TFDP1 (transcription factor Dp-1): Transcription factor Dp-1
